Curated chemical-gene interactions, Comparative Toxicogenomics Database
Organism: organism not stated

The compound results in decreased activity of protein:
- PTGS1, PTGS2 (PMID 16473424)

Compound: loxoprofen (MeSH C040656)
